dTDP-3,4-dioxo-2,6-dideoxy-L-glucose (cpd17374) in ModelSEED biochemistry

formula C16H20N2O14P2, charge -2; SMILES Cc1cn([C@H]2C[C@H](O)[C@@H](COP(=O)([O-])OP(=O)([O-])O[C@@H]3CC(=O)C(=O)[C@H](C)O3)O2)c(=O)[nH]c1=O; InChIKey FHKRUUVTZNTHKJ-MAMCYAMTSA-L

Synonyms: dTDP-3,4-didehydro-2,6-dideoxy-beta-L-glucose

KEGG C17139; MetaCyc CPD-19290

Formed in:
- dTDP 1-ester with (6S)-5,6-dihydro-4-hydroxy-6-methyl-5-oxo-2H-pyran <=> dTDP-3,4-dioxo-2,6-dideoxy-L-glucose (rxn15756)
- dTDP-4-oxo-L-rhamnose => H2O + dTDP-3,4-dioxo-2,6-dideoxy-L-glucose (rxn44089)
- 2-Oxoglutarate + dTDP-3-amino-4-dehydro-2,3,6-trideoxy-beta-L-glucose <=> L-Glutamate + dTDP-3,4-dioxo-2,6-dideoxy-L-glucose (rxn46489)
Consumed in:
- 4 H+ + dTDP-3,4-dioxo-2,6-dideoxy-L-glucose <=> dTDP-3-oxo-2,6-dideoxy-L-galactose (rxn14231, EC 1.1.-.-)